Reaction class: C1a-C4a:*-O4a:N1y-N1y
KEGG reaction class RC01482 (atom-type changes at the reaction centre, the different atoms and the matched atoms)

## Substrate-product pairs
* Vinblastine / Vincristine

## Reactions
* Vinblastine <=> Vincristine (R05860)

## Pathways
* Indole alkaloid biosynthesis (rn00901)
* Metabolic pathways (rn01100)
* Biosynthesis of secondary metabolites (rn01110)
